MNXR195652: Protocatechuate:oxygen 4,5-oxidoreductase (decyclizing)

Reaction: 3,4-dihydroxybenzoate + O2 = 4-Carboxy-2-hydroxymuconate semialdehyde + H(+)
Mass and charge balanced.
Compounds:
- 3,4-dihydroxybenzoate (MNXM1137687; chebi:36241), C7H5O4, charge -1, SMILES O=C([O-])C1=CC(O)=C(O)C=C1
- O2 (MNXM735438; chebi:15379), O2, charge 0, SMILES O=O
- 4-Carboxy-2-hydroxymuconate semialdehyde (MNXM1368705; seedM:cpd02734), C7H4O6, charge -2, SMILES O=CCC(=CC(=O)C(=O)[O-])C(=O)[O-]
- H(+) (MNXM1; mnx:PROTON), H, charge 1, SMILES [H+]
EC numbers: 1.13.11.8 (protocatechuate 4,5-dioxygenase)

The same reaction in each source database:
- ModelSEED rxn01193 (Protocatechuate:oxygen 4,5-oxidoreductase (decyclizing); R01632; protocatechuate 4,5-dioxygenase; protocatechuate 4,5-oxygenase; protocatechuate:oxygen 4,5-oxidoreductase (decyclizing); protocatechuic 4,5-dioxygenase; protocatechuic 4,5-oxygenase): O2 + Protocatechuate = H+ + 4-Carboxy-2-hydroxymuconate semialdehyde
